Reaction catalysed:
- 3-geranyl-3-[(Z)-2-isocyanoethenyl]-1H-indole = 12-epi-fischerindole U
Rhea reactions: 3-geranyl-3-[(Z)-2-isocyanoethenyl]-1H-indole = 12-epi-fischerindole U (RHEA:56456)

This is EC 5.5.1.33, 12-epi-fischerindole U synthase.
Class: Isomerases (EC 5.-.-.-) > Intramolecular lyases (EC 5.5.-.-) > Intramolecular lyases (EC 5.5.1.-)
Comments:
- The enzyme, characterized from multiple species of the cyanobacterial genus Fischerella, participates in the biosynthesis of the terpenoid indole alkaloids 12-epi-fischerindoles.
